EC 2.3.1.220: 2,4,6-trihydroxybenzophenone synthase (BRENDA)
Reaction: 3 malonyl-CoA + benzoyl-CoA = 4 CoA + 2,4,6-trihydroxybenzophenone + 3 CO2
Class: Transferases > Acyltransferases > Transferring groups other than aminoacyl groups
Synonyms: benzophenone synthase, BPS
MetaCyc pathways: colupulone and cohumulone biosynthesis; hyperforin and adhyperforin biosynthesis; hyperxanthone E biosynthesis; lupulone and humulone biosynthesis; tetrahydroxyxanthone biosynthesis (from benzoate)
BRENDA pathways: benzoyl-CoA degradation

Protein:
- Hypericum androsaemum, Scutellaria baicalensis, Sorbus aucuparia, Hypericum perforatum, Hoppea fastigiata [Schmidt 1997, Morita 2000, Klundt 2009, Beerhues 2009, Belkheir 2016, Tocci 2018, Moon 2016]
- BPS (L7NCQ3); Garcinia mangostana [Nualkaew 2012]
- BPS (Q8SAS8); Hypericum androsaemum [Stewart 2017]

Reaction and mechanism:
- 3 malonyl-CoA + benzoyl-CoA = 4 CoA + 2,4,6-trihydroxybenzophenone + 3 CO2 (the enzyme catalyzes the iterative condensation of benzoyl-CoA with three molecules of malonyl-CoA to give a linear tetraketide intermediate, which is subsequently cyclized into 2,4,6-trihydroxybenzophenone via intramolecular Claisen condensation, catalytic mechanism, overview); Hypericum androsaemum [Klundt 2009]

Natural substrates and products:
- 3 malonyl-CoA + benzoyl-CoA -> 4 CoA + 2,4,6-trihydroxybenzophenone + 3 CO2; Hypericum androsaemum, Sorbus aucuparia, Garcinia mangostana, Hypericum perforatum, Hoppea fastigiata [Klundt 2009, Beerhues 2009, Nualkaew 2012, Stewart 2017, Belkheir 2016, Tocci 2018, Moon 2016]

Substrates and products:
- 3-hydroxybenzoyl-CoA is the second best starter substrate for the wild-type enzyme but a poor starter molecule for the mutant enzyme T135L, resulting in formation of 2,3',4,6-tetrahydroxybenzophenone, reaction of EC 2.3.1.151. Product identification by mass spectrometry. No activity by wild-type enzyme and mutant T135L with 2-hydroxybenzoyl-CoA, 4-hydroxybenzoyl-CoA, cinnamoyl-CoA, 2-coumaroyl-CoA, 3-coumaroyl-CoA, 4-coumaroyl-CoA, and acetyl-CoA; Hypericum androsaemum [Klundt 2009]
- 3-hydroxybenzoyl-CoA is the second best starter substrate for the wild-type enzyme but a poor starter molecule for the mutant enzyme T135L, resulting in formation of 2,3',4,6-tetrahydroxybenzophenone, reaction of EC 2.3.1.151. The benzoyl-primed triketides are covalently attached to the catalytic Cys167. The wild-type enzyme catalyzes another acetyl addition to the intermediate triketide; Sorbus aucuparia [Beerhues 2009]
- chalcone synthase, CHS EC 2.3.1.74, shows broad substrate specificity, overview. Both aromatic and aliphatic CoA esters are accepted in the active site of the enzyme as a starter substrate for the complex condensation reaction. CHS converts benzoyl-CoA to phlorobenzophenone, i.e. 2,4,6-trihydroxybenzophenone, along with pyrone by-products, and it converts phenylacetyl-CoA to an unnatural aromatic polyketide, phlorobenzylketone, i.e. 2,4,6-trihydroxyphenylbenzylketone. Scutellaria baicalensis CHS also accepts aliphatic CoA esters, isovaleryl-CoA and isobutyryl-CoA, to produce phloroacylphenones. Hexanoyl-CoA only affords pyrone derivatives without formation of a new aromatic ring; Scutellaria baicalensis [Morita 2000]
- the enzyme does not accept 2-hydroxybenzoyl-CoA and 4-hydroxybenzoyl-CoA, acetyl-CoA, and CoA esters of cinnamic acids; Hypericum perforatum [Tocci 2018]
- the recombinant enzyme produces 2,4,6-trihydroxybenzophenone as the predominant product with benzoyl CoA as substrate. It also accepts other substrates, such as other plant PKSs, and used 1-3 molecules of malonyl CoA to form various phloroglucinol-type and polyketide lactone-type compounds; Garcinia mangostana [Nualkaew 2012]
- 2 malonyl-CoA + benzoyl-CoA -> 3 CoA + 6-phenyl-4-hydroxy-2-pyrone + 2 CO2 (reaction of mutant T135L, no activity with the wild-type enzyme. The T135L mutant adds only two acetyl groups to the benzoyl starter unit to form a triketide intermediate which then cyclized into 6-phenyl-4-hydroxy-2-pyrone via C5 keto-enol oxygen -> C1 lactonization); Hypericum androsaemum, Sorbus aucuparia [Klundt 2009, Beerhues 2009]
- 3 malonyl-CoA + 3-hydroxybenzoyl-CoA -> 4 CoA + 2,3',4,6-tetrahydroxybenzophenone + 3 CO2 (43.5% of the activity compared to benzoyl-CoA); Hypericum perforatum [Tocci 2018]
- 3 malonyl-CoA + benzoyl-CoA -> 4 CoA + 2,4,6-trihydroxybenzophenone + 3 CO2; Scutellaria baicalensis [Morita 2000]
- 3 malonyl-CoA + benzoyl-CoA -> 4 CoA + 2,4,6-trihydroxybenzophenone + 3 CO2 (a minor amount of tetraketide lactone and triketide lactone are also obtained); Garcinia mangostana [Nualkaew 2012]
- 3 malonyl-CoA + benzoyl-CoA -> 4 CoA + 2,4,6-trihydroxybenzophenone + 3 CO2 (benzoyl-CoA is the preferred starter substrate of the wild-type enzyme, activity by wild-type enzyme and mutant T135L); Hypericum androsaemum [Klundt 2009]
- 3 malonyl-CoA + benzoyl-CoA -> 4 CoA + 2,4,6-trihydroxybenzophenone + 3 CO2 (benzoyl-CoA is the preferred starter substrate of the wild-type enzyme, very low 2,4,6-trihydroxybenzophenone-forming activity with the mutant T135L); Sorbus aucuparia [Beerhues 2009]
- 3 malonyl-CoA + butyryl-CoA -> 4 CoA + 2,4,6-trihydroxybutyrophenone + 6-propyl-4-hydroxy-2-pyrone + 3 CO2 (formation of 36.8% 2,4,6-trihydroxybutyrophenone and 6-propyl-4-hydroxy-2-pyrone as side product); Hypericum perforatum [Tocci 2018]
- 3 malonyl-CoA + hexanoyl-CoA -> 4 CoA + 4-hydroxy-6-pentyl-2H-pyran-2-one + 4-hydroxy-6-(2-oxoheptyl)-2H-pyran-2-one + 3 CO2; Scutellaria baicalensis [Morita 2000]
- 3 malonyl-CoA + isobutyryl-CoA -> 4 CoA + 2,4,6-trihydroxyisobutyrophenone + 3 CO2 (formation of 46.4% 2,4,6-trihydroxyisobutyrophenone and 34.2% 6-isopropyl-4-hydroxy-2-pyrone as side product); Hypericum perforatum [Tocci 2018]
- 3 malonyl-CoA + isobutyryl-CoA -> 4 CoA + phloroisobutyrophenone + 3 CO2; Scutellaria baicalensis [Morita 2000]
- 3 malonyl-CoA + isovaleryl-CoA -> 4 CoA + phloroisovalerophenone + 3 CO2; Scutellaria baicalensis [Morita 2000]
- 3 malonyl-CoA + phenylacetyl-CoA -> 4 CoA + 2,4,6-trihydroxyphenylbenzylketone + 3 CO2; Scutellaria baicalensis [Morita 2000]

KM:
- 0.001 mM for benzoyl-CoA (pH 7.0, 35°C, mutant T135L enzyme); Hypericum androsaemum [Klundt 2009]
- 0.0013 mM for benzoyl-CoA (pH 7.0, 35°C); Hypericum perforatum [Tocci 2018]
- 0.0013 mM for benzoyl-CoA (pH 7.0, 37°C); Hypericum androsaemum [Stewart 2017]
- 0.0028 mM for malonyl-CoA (pH 7.0, 37°C); Hypericum androsaemum [Stewart 2017]
- 0.0086 mM for benzoyl-CoA (pH 7.0, 35°C, wild-type enzyme); Hypericum androsaemum [Klundt 2009]
- 0.0087 mM for malonyl-CoA (pH 7.0, 35°C, mutant T135L enzyme); Hypericum androsaemum [Klundt 2009]
- 0.00965 mM for benzoyl-CoA (pH 7.0, 30°C); Garcinia mangostana [Nualkaew 2012]
- 0.0164 mM for malonyl-CoA (pH 7.0, 30°C); Garcinia mangostana [Nualkaew 2012]
- 0.0313 mM for malonyl-CoA (pH 7.0, 35°C, wild-type enzyme); Hypericum androsaemum [Klundt 2009]

kcat:
- 0.0046 s-1 for benzoyl-CoA (pH 7.0, 35°C); Hypericum perforatum [Tocci 2018]
- 0.0068 s-1 for benzoyl-CoA (pH 7.0, 35°C, mutant T135L enzyme); Hypericum androsaemum [Klundt 2009]
- 0.0068 s-1 for malonyl-CoA (pH 7.0, 35°C, mutant T135L enzyme); Hypericum androsaemum [Klundt 2009]
- 0.018 s-1 for benzoyl-CoA (pH 7.0, 37°C); Hypericum androsaemum [Stewart 2017]
- 0.0183 s-1 for benzoyl-CoA (pH 7.0, 37°C); Hypericum androsaemum [Stewart 2017]
- 0.0495 s-1 for benzoyl-CoA (pH 7.0, 30°C); Garcinia mangostana [Nualkaew 2012]
- 0.055 s-1 for benzoyl-CoA (pH 7.0, 35°C, wild-type enzyme); Hypericum androsaemum [Klundt 2009]
- 0.055 s-1 for malonyl-CoA (pH 7.0, 35°C, wild-type enzyme); Hypericum androsaemum [Klundt 2009]
- 0.0582 s-1 for malonyl-CoA (pH 7.0, 30°C); Garcinia mangostana [Nualkaew 2012]

kcat/KM:
- 0.0064 mM-1 s-1 for benzoyl-CoA (pH 7.0, 35°C, wild-type enzyme); Hypericum androsaemum [Klundt 2009]
- 0.0064 mM-1 s-1 for malonyl-CoA (pH 7.0, 35°C, wild-type enzyme); Hypericum androsaemum [Klundt 2009]
- 0.0068 mM-1 s-1 for benzoyl-CoA (pH 7.0, 35°C, mutant T135L enzyme); Hypericum androsaemum [Klundt 2009]
- 0.0068 mM-1 s-1 for malonyl-CoA (pH 7.0, 35°C, mutant T135L enzyme); Hypericum androsaemum [Klundt 2009]
- 14 mM-1 s-1 for benzoyl-CoA (pH 7.0, 37°C); Hypericum androsaemum [Stewart 2017]
- 3.55 mM-1 s-1 for malonyl-CoA (pH 7.0, 30°C); Garcinia mangostana [Nualkaew 2012]
- 5.14 mM-1 s-1 for benzoyl-CoA (pH 7.0, 30°C); Garcinia mangostana [Nualkaew 2012]

Function:
- residues involved in the initiation pocket are M217, I258, A260, and Y269, and in the elongation pocket T135, S136, T197, M199, T200, S219, M267, and G342, the catalytic triad is formed by residues C167, H307, and N340, molecular modeling constructed based on the crystal structure of Medicago sativa CHS2 complexed with resveratrol, PDB ID 1CGZ, overview; Hypericum androsaemum [Klundt 2009]
- the catalytic triad is formed by Cys164, His303, and Asn336; Garcinia mangostana [Nualkaew 2012]
- the catalytic triad is formed by Cys167, His307, aand Asn340; Sorbus aucuparia [Beerhues 2009]
- evolution (BPS is a type III polyketide synthase, PKS, and part of the chalcone synthase group of the superfamily of enzymes); Hypericum androsaemum [Klundt 2009]
- evolution (biphenyl synthase and benzophenone synthase catalyze the formation of identical linear tetraketide intermediates from benzoyl-CoA and three molecules of malonyl-CoA but use alternative intramolecular cyclization reactions to form 3,5-dihydroxybiphenyl and 2,4,6-trihydroxybenzophenone, respectively, phylogenetic analysis, overview. The enzyme belongs to the type iIi polyketide synthase superfamily. The functionally diverse PKSs, which include BIS and BPS, and the ubiquitously distributed chalcone synthases form separate clusters, which originate from a gene duplication event prior to the speciation of the angiosperms); Sorbus aucuparia [Beerhues 2009]
- evolution (crystal structures of biphenyl synthase from Malus domestica and benzophenone synthase from Hypericum androsaemum are compared with the structure of an archetypal type III polyketide synthase - chalcone synthase from Malus domestica. The results illuminate structural determinants of benzoic acid-specific type III PKSs and expand the understanding of the evolution of specialized metabolic pathways in plants); Hypericum androsaemum [Stewart 2017]
- evolution (phylogenetic tree); Garcinia mangostana [Nualkaew 2012]
- malfunction (the T135L mutant catalyzes the addition of only two acetyl groups to the benzoyl starter unit. The triketide is the final linear intermediate and cyclizes into phenylpyrone via C-5 keto-enol oxygen -> C-1 lactonization); Hypericum androsaemum [Klundt 2009]
- malfunction (the benzophenone synthaase is converted into a functional phenylpyrone synthase by the single amino acid substitution T135L in the initiation/elongation cavity, homology modeling. The intermediate triketide may be redirected into a smaller pocket in the active site cavity, resulting in phenylpyrone formation by lactonization); Sorbus aucuparia [Beerhues 2009]
- metabolism (BPS is the key enzyme of benzophenone metabolism); Sorbus aucuparia [Beerhues 2009]
- metabolism (the enzyme catalyzes the formation of an intermediate, 2,4,6-trihydroxybenzophenone, in the biosynthetic pathway of alpha-mangostin); Garcinia mangostana [Nualkaew 2012]

Expression:
- up-regulated (after treatment with yeast extract benzophenone synthase activity in shoot cultures continues to rise after elicitation and peaks at 18 h); Hoppea fastigiata [Moon 2016]

Source tissue:
- endodermis (of the root); Hypericum perforatum [Tocci 2018]
- exodermis (of the root); Hypericum perforatum [Tocci 2018]
- fruit; Garcinia mangostana [Nualkaew 2012]
- leaf; Hypericum perforatum [Belkheir 2016]
- mesophyll; Hypericum perforatum [Belkheir 2016]
- pericarp; Garcinia mangostana [Nualkaew 2012]
- root (localized to the exodermis and the endodermis); Hypericum perforatum [Tocci 2018]
- shoot (culture); Hoppea fastigiata [Moon 2016]

Variants:
- homology model of wild-type GmBPS and GmBPS mutants A257G, T133L, G339V, and G339S, active-site architectures by surface models and substrate entrances, overview; Garcinia mangostana [Nualkaew 2012]
- A257G (site-directed mutagenesis, altered substrate entrance in the active site structure compared to the wild-type enzyme. The mutant A257G gives similar enzyme products as the wild type with both benzoyl-CoA and 4-coumaroyl-CoA); Garcinia mangostana [Nualkaew 2012]
- G339S (site-directed mutagenesis, altered substrate entrance in the active site structure compared to the wild-type enzyme. The mutant G339S yields high amounts of both benzophenone and triketide lactone type with benzoyl-CoA but shows no activity for 4-coumaroyl-CoA); Garcinia mangostana [Nualkaew 2012]
- G339V (site-directed mutagenesis, altered substrate entrance in the active site structure compared to the wild-type enzyme. The mutant shows no activity with either benzoyl-CoA or 4-coumaroyl-CoA); Garcinia mangostana [Nualkaew 2012]
- T133L (site-directed mutagenesis, altered substrate entrance in the active site structure compared to the wild-type enzyme. With benzoyl-CoA as a starter, the T133L mutant yields triketide lactone as the major enzymatic product); Garcinia mangostana [Nualkaew 2012]
- T135A (site-directed mutagenesis, inactive mutant); Sorbus aucuparia [Beerhues 2009]
- T135F (site-directed mutagenesis, the mutant functionally resembles the wild-type enzyme); Sorbus aucuparia [Beerhues 2009]
- T135G (site-directed mutagenesis, inactive mutant); Sorbus aucuparia [Beerhues 2009]
- T135I (site-directed mutagenesis, inactive mutant); Sorbus aucuparia [Beerhues 2009]
- T135L (site-directed mutagenesis, the benzophenone synthaase is converted into a functional phenylpyrone synthase by the single amino acid substitution in the initiation/elongation cavity, chalcone synthase-based homology modeling, overview. The intermediate triketide may be redirected into a smaller pocket in the active site cavity, resulting in phenylpyrone formation by lactonization. Compared with the initiation/elongation cavity of BPS, the size of the newly accessible pocket in PPS is smaller and does not allow for a third acetyl addition to the growing polyketide chain, resulting in the release of the intermediate triketide as 6-phenyl-4-hydroxy-2-pyrone); Sorbus aucuparia [Beerhues 2009]
- T135L (the T135L mutant catalyzes the addition of only two acetyl groups to the benzoyl starter unit. The triketide is the final linear intermediate and cyclizes into phenylpyrone via C-5 keto-enol oxygen -> C-1 lactonization. The T135L substitution opens a new pocket, the entrance of which is blocked in the wild-type enzyme by hydrogen bond formation between the threonine side chain and the backbone. Because of the interaction of the lipophilic side chain of the introduced leucine residue with the phenyl group of the growing polyketide chain, the triketide in the active site cavity of the T135L mutant may be redirected into the new pocket); Hypericum androsaemum [Klundt 2009]
- T135N (site-directed mutagenesis, inactive mutant); Sorbus aucuparia [Beerhues 2009]
- T135S (site-directed mutagenesis, the mutant functionally resembles the wild-type enzyme); Sorbus aucuparia [Beerhues 2009]
- T135V (site-directed mutagenesis, inactive mutant); Sorbus aucuparia [Beerhues 2009]
- T135Y (site-directed mutagenesis, inactive mutant); Sorbus aucuparia [Beerhues 2009]

Subunits:
- xx * 42700, about, sequence calculation; Garcinia mangostana [Nualkaew 2012]
- homodimer (2 * 42800); Hypericum androsaemum [Klundt 2009]

Molecular weight:
- 42700 Da (xx * 42700, about, sequence calculation); Garcinia mangostana [Nualkaew 2012]
- 42800 Da (2 * 42800); Hypericum androsaemum [Klundt 2009]
- 85000 Da; Hypericum androsaemum [Klundt 2009]

pH optimum:
- 6.5-7; Hypericum androsaemum, Garcinia mangostana [Klundt 2009, Nualkaew 2012]
- 7; Hypericum perforatum [Tocci 2018]
- 7.5 (assay at); Scutellaria baicalensis [Morita 2000]

Temperature optimum:
- 30 °C; Garcinia mangostana [Nualkaew 2012]
- 30 °C (assay at); Scutellaria baicalensis [Morita 2000]
- 35 °C; Hypericum androsaemum, Sorbus aucuparia, Hypericum perforatum [Klundt 2009, Beerhues 2009, Tocci 2018]

pI:
- 5.78; Hypericum androsaemum [Klundt 2009]
- 5.97 (sequence calculation); Garcinia mangostana [Nualkaew 2012]

Crystal structure:
- hanging-drop vapor-diffusion method using buffered protein solutions (10-15 mg/ml) mixed with equal volumes of the reservoir solution and incubated at 4°C. Crystal structures of biphenyl synthase from Malus domestica and benzophenone synthase from Hypericum androsaemum are compared with the structure of an archetypal type III polyketide synthase - chalcone synthase from Malus domestica; Hypericum androsaemum [Stewart 2017]
- hanging-drop vapor-diffusion method, incubation at 4°C. Crystal structures of biphenyl synthase from Malusx02domestica and benzophenone synthase from Hypericum androsaemum are compared with the structure of an archetypal type III polyketide synthase: chalcone synthase from Malus domestica. Both biphenyl synthase and benzophenone synthase contain mutations that reshape their active-site cavities to prevent the binding of 4-coumaroyl-CoA and to favor the binding of small hydrophobic substrates. The active-site cavities of biphenyl synthase and benzophenone synthase also contain a novel pocket associated with their chain-elongation and cyclization reactions; Hypericum androsaemum [Stewart 2017]

Cloning:
- DNA and amin acid sequence determination and analysis, sequence comparison and phylogenetic tree; Garcinia mangostana [Nualkaew 2012]
- expression in Escherichia coli, N-terminally His6-tagged protein; Hypericum perforatum [Tocci 2018]
- expression of N-terminally His-tagged wild-type and mutant enzymes in Escherichia coli; Hypericum androsaemum [Klundt 2009]

Purification:
- reccombinant N-terminally His-tagged wild-type and mutant enzymes from Escherichia coli by nickel affinity chromatography; Hypericum androsaemum [Klundt 2009]

Names used:
- benzophenone synthase; Hypericum androsaemum, Sorbus aucuparia, Garcinia mangostana, Hoppea fastigiata [Schmidt 1997, Beerhues 2009, Nualkaew 2012, Stewart 2017, Moon 2016]
- BPS; Sorbus aucuparia, Garcinia mangostana, Hypericum perforatum, Hoppea fastigiata [Beerhues 2009, Nualkaew 2012, Belkheir 2016, Tocci 2018, Moon 2016]
- HaBPS; Hypericum androsaemum [Stewart 2017]

References:
[Schmidt 1997] Schmidt, W.; Beerhues, L. Alternative pathways of xanthone biosynthesis in cell cultures of Hypericum androsaemum (1997), FEBS Lett., 420, 143-146.
[Morita 2000] Morita, H.; Takahashi, Y.; Noguchi, H.; Abe, I. Enzymatic Formation of Unnatural Aromatic Polyketides by Chalcone Synthase (2000), Biochem. Biophys. Res. Commun., 279, 190-195.
[Klundt 2009] Klundt, T.; Bocola, M.; Luetge, M.; Beuerle, T.; Liu, B.; Beerhues, L. A single amino acid substitution converts benzophenone synthase into phenylpyrone synthase (2009), J. Biol. Chem., 284, 30957-30964.
[Beerhues 2009] Beerhues, L.; Liu, B. Biosynthesis of biphenyls and benzophenones-evolution of benzoic acid-specific type III polyketide synthases in plants (2009), Phytochemistry, 70, 1719-1727.
[Nualkaew 2012] Nualkaew, N.; Morita, H.; Shimokawa, Y.; Kinjo, K.; Kushiro, T.; De-Eknamkul, W.; Ebizuka, Y.; Abe, I. Benzophenone synthase from Garcinia mangostana L. pericarps (2012), Phytochemistry, 77, 60-69.
[Stewart 2017] Stewart, C.; Woods, K.; Macias, G.; Allan, A.C.; Hellens, R.P.; Noel, J.P. Molecular architectures of benzoic acid-specific type III polyketide synthases (2017), Acta Crystallogr. Sect. D, 73, 1007-1019 .
[Belkheir 2016] Belkheir, A.K.; Gaid, M.; Liu, B.; Haensch, R.; Beerhues, L. Benzophenone synthase and chalcone synthase accumulate in the mesophyll of Hypericum perforatum leaves at different developmental stages (2016), Front. Plant Sci., 7, 921 .
[Tocci 2018] Tocci, N.; Gaid, M.; Kaftan, F.; Belkheir, A.K.; Belhadj, I.; Liu, B.; Svatos, A.; Haensch, R.; Pasqua, G.; Beerhues, L. Exodermis and endodermis are the sites of xanthone biosynthesis in Hypericum perforatum roots (2018), New Phytol., 217, 1099-1112 .
[Moon 2016] Moon, U.R.; Mitra, A. A mechanistic insight into hydrogen peroxide-mediated elicitation of bioactive xanthones in Hoppea fastigiata shoot cultures (2016), Planta, 244, 259-274 .